Oxa1l (MGI:MGI:1916339)
Organism: Mus musculus
Type: Gene Ontology causal activity model

Other statements:
- Oxa1l (located in mitochondrial inner membrane) [high throughput direct assay: PMID 12865426]
- Oxa1l (located in mitochondrion (part of brain)) [high throughput direct assay: PMID 14651853]
- Oxa1l (located in mitochondrion (part of heart)) [high throughput direct assay: PMID 14651853]
- Oxa1l (located in mitochondrion (part of liver)) [high throughput direct assay: PMID 14651853]
- Oxa1l (located in mitochondrion (part of metanephros)) [high throughput direct assay: PMID 14651853]
- Oxa1l (located in mitochondrion) [high throughput direct assay: PMID 18614015]